Pathway figure: Role of Nrf2 in viral hepatitis-associated liver diseases
Paper: The Role of Nrf2 in Liver Disease: Novel Molecular Mechanisms and Therapeutic Approaches. Dongwei Xu, et al. Front Pharmacol. 2018;9:1428. PMC6331455, F3

Caption: Role of Nrf2 in viral hepatitis-associated liver diseases. Hepatitis C virus was reported that impaired the protection of Nrf2 by promoting sMaf bound to NS3 and brusatol suppressed HCV infection by promoting Nrf2 pathway. HBV-regulatory proteins, including its X protein (HBx) and large surface proteins were reported to activate Nrf2 and antioxidative responses via c-Raf and mitogen-activated protein kinase.
